MNXR192778: reaction in the MetaNetX namespace

Reaction: Heptaprenylglyceryl phosphate + H2O = Heptaprenylglycerol + 2 H(+) + phosphate
Mass and charge balanced.
Compounds:
- Heptaprenylglyceryl phosphate (MNXM1130100; keggC:C22340), C38H65O6P, charge 0, SMILES CC(C)=CCC/C(C)=C/CC/C(C)=C/CC/C(C)=C/CC/C(C)=C/CC/C(C)=C/CC/C(C)=C/COCC(O)COP(=O)(O)O
- H2O (WATER; mnx:WATER), H2O, charge 0, SMILES [H]O[H]
- Heptaprenylglycerol (MNXM1130101; keggC:C22341), C38H64O3, charge 0, SMILES CC(C)=CCC/C(C)=C/CC/C(C)=C/CC/C(C)=C/CC/C(C)=C/CC/C(C)=C/CC/C(C)=C/COCC(O)CO
- H(+) (MNXM1; mnx:PROTON), H, charge 1, SMILES [H+]
- phosphate (MNXM9; chebi:43474), HO4P, charge -2, SMILES [H]OP(=O)([O-])[O-]

The same reaction in each source database:
- KEGG R12700: Heptaprenylglyceryl phosphate + H2O <=> Heptaprenylglycerol + Orthophosphate
